A compound

Properties
- Formula: C40H56O4
- Exact mass: 600.4179
- Mol weight: 600.87

Reactions
- Myxol <=> this compound (R07550)
- 4-Ketomyxol <=> this compound (R07551)

Classification
- Lipids > PR  Prenol lipids > PR01 Isoprenoids > PR0107 C40 isoprenoids (tetraterpenes)

Name of this compound: 4-Hydroxymyxol
KEGG compound C15932

Cross-references
- PubChem: 47205250
- LIPIDMAPS: LMPR01070190
- NIKKAJI: J2.797.004D
